MED23: innate immunity interactions
Curated in InnateDB. Organism: Homo sapiens.

VDR physically associates with MED23 (physical association). pull down, lymphocyte, Burkitt lymphoma cell line, PMID 12089346